Organism: Homo sapiens
Category: Metabolite Pathway / Drug Action

Description:
Telithromycin is a semi-synthetic erythromycin derivative. It belongs to the chemical family called ketolides, a group belonging to the macrolide-lincosamide-streptogramin (MLS) class. Telithromycin prevents bacterial growth by inhibiting bacterial protein synthesis. Similar to macrolides, telithromycin directly blocks translation of the bacterial 23S ribosomal RNA; however, unlike macrolides, telithromycin also blocks bacterial ribosomal assembly (mechanism not shown). Telithromycin binds to two sites on the 50S ribosomal subunit, domains II and V of the 23S rRNA, whereas macrolides bind only to domain V. The C11-12 carbamate side chain is thought to contribute to a higher binding affinity of telithromycin compared to erythromycin A. In erythromycin A-susceptible bacteria, telithromycin exhibits 10 times greater affinity than erythromycin. Its relative binding affinity is further increased to 25 times greater in macrolide-resistant bacteria strains. This is likely due to the additional binding site on domain II since macrolide resistance occurs as a result of alterations in the domain V binding site.

Reactions:
1. Adenosine triphosphate => Adenosine monophosphate + Pyrophosphate

Regulation:
Inhibition (-): Telithromycin inhibits Bacterial Ribosome; Bacterial Ribosome (rplS) [Cytoplasm]; Telithromycin [Cytoplasm]

Linked pathways:
Telithromycin inhibits Bacterial Ribosome

Proteins:
Bacterial Ribosome (rplS, P0A7K6)

Metabolites:
Adenosine monophosphate; Adenosine triphosphate; Pyrophosphate; Telithromycin

Pathway: Telithromycin Action Pathway (SMP0000252, PW000350)